A compound

Properties
Formula: C15H24
Exact mass: 204.1878
Mol weight: 204.35

Reactions
trans,trans-Farnesyl diphosphate <=> this compound + Diphosphate (R02305, EC 4.2.3.7)
this compound + 2 Reduced ferredoxin + 2 H+ + Oxygen <=> Pentalen-13-ol + 2 Oxidized ferredoxin + H2O (R09812, EC 1.14.15.32, 1.14.13.133)
this compound + 4 Reduced ferredoxin + 4 H+ + 2 Oxygen <=> Pentalen-13-al + 4 Oxidized ferredoxin + 3 H2O (R09814, EC 1.14.15.32)

Pathways
Sesquiterpenoid and triterpenoid biosynthesis (map00909)
Biosynthesis of various antibiotics (map00998)
Metabolic pathways (map01100)
Biosynthesis of secondary metabolites (map01110)

Modules
Pentalenolactone biosynthesis, farnesyl-PP => pentalenolactone (M00819)

Classification
Lipids > PR  Prenol lipids > PR01 Isoprenoids > PR0103 C15 isoprenoids (sesquiterpenes) > PR010374 Pentalenane sesquiterpenoids
Phytochemical compounds > Terpenoids > Sesquiterpenoids (C15) > Humulenes

The compound described above: Pentalenene
KEGG compound C01841

Cross-references
CAS: 73306-73-7
PubChem: 4959
ChEBI: 17251
LIPIDMAPS: LMPR0103740002
KNApSAcK: C00021799
J-GLOBAL: J137.919D
